Caption: The tryptophan-kynurenine metabolic pathway and bioactive kynurenine metabolites. The pathway depends on the type of cells. In some cells some enzyme is missing, and thus, some metabolite is not produced. The kynurenine metabolites are multifarious molecules with various properties. The aryl hydrocarbon receptor (AhR) ligands are circled with a blue dotted line; toxic kynurenines (KYNs) are in red shade, and protective KYNs are in green shade [].
Paper: Immune Influencers in Action: Metabolites and Enzymes of the Tryptophan-Kynurenine Metabolic Pathway. Masaru Tanaka, et al. Biomedicines. 2021 Jul;9(7):734. PMC8301407, F2
Pathway figure: Immune Influencers in Action: Metabolites and Enzymes of the Tryptophan-Kynurenine Metabolic Pathway
